Ligand: dynorphin A-(1-13)
Type: peptide

Targets:
- δ receptor [OPRD1] (agonist, full agonist; pKi 7.8; human; PMID 9686407)
- κ receptor [Oprk1] (agonist, full agonist; pKi 9.9; rat; PMID 8234341)
- κ receptor [OPRK1] (agonist, full agonist; pKi 9.3-10.7; human; PMID 9686407)
- μ receptor [OPRM1] (agonist, full agonist; pKi 8.3; human; PMID 9686407)